Receptor: FZD9+LRP5+EGFR
Organism: Homo sapiens

Ligands in cell-cell communication lists:
- WNT9A (Protein Wnt-9a): listed by ICELLNET v2; Wnt pathway; PMID 31110287